One subsystem of Konduru2020 - Genome-scale metabolic reconstruction and in silico analysis of rice leaf blight pathogen, Xanthomonas oryzae (BioModels MODEL1912100001), a genome-scale metabolic model of Xanthomonas oryzae: 5 reactions and 7 genes.

1. Formyltetrahydrofolate deformylase, EC 3.5.1.10
   10-Formyltetrahydrofolate + H2O => Formate + H+ + 5,6,7,8-Tetrahydrofolate  (cytosol or cell or cytosol)
   Genes: XOO4342

2. FRMTDH, EC 1.2.1.2
   Formate + NAD+ => CO2 + NADH  (cytosol or cell or cytosol)
   Genes: XOO2789

3. GLYS, EC 1.4.4.2, 1.8.1.4, 2.1.2.10
   Glycine + NAD+ + 5,6,7,8-Tetrahydrofolate <=> CO2 + H+ + 5,10-Methylenetetrahydrofolate + NADH + Ammonia  (cytosol or cell or cytosol)
   Genes: XOO1795

4. Phosphoglycolate phosphatase, EC 3.1.3.18
   2-Phosphoglycolate + H2O => Glycolate + Phosphate  (cytosol or cell or cytosol)
   Genes: XOO0764 or XOO2701 or XOO3414

5. RHBCDH, EC 4.2.1.55
   (R)-3-Hydroxybutanoyl-CoA <=> Crotonoyl-CoA + H2O  (cytosol or cell or cytosol)
   Genes: XOO2452

Subsystem: Glyoxylate and dicarboxylate metabolism